Organism: Chloroflexus aggregans DSM 9485
Source: RegPrecise 3
Regulator type: RNA regulatory element
Size: 1 genes in 1 operons
Method: comparative genomics reconstruction; positions are relative to the first gene's start codon

Regulated operons:
Operon glyS
  Element: CGATGAACCGGAGGA... at -215 (score 28.4)
  glyS (Cagg_1451): Glycyl-tRNA synthetase (EC 6.1.1.14)

Regulon: T-box(Gly) regulon
Biological process: Amino acid metabolism
Effector: Gly-tRNA
Regulator family: RF00230
Regulog: T-box(Gly) - Chloroflexia
